# OTX1 (orthodenticle homeobox 1)

Organism: Homo sapiens
Source: CollecTRI
Content: signed transcription factor to target gene interactions collected from curated and text-mined resources

Activated targets (3):
- BEST1 (bestrophin 1): SIGNOR, TRRUST; PMID 18849347
- CGA (glycoprotein hormones, alpha polypeptide): GEREDB; PMID 9477321
- GH1 (growth hormone 1): GEREDB; PMID 9477321
